MetaCyc pathway: 1,4-dihydroxy-6-naphthoate biosynthesis II

7 reactions in ModelSEED biochemistry, ordered through shared intermediates.

1. rxn40410 | chorismate hydro-lyase (3-[(1-carboxyvinyl)oxy]benzoate-forming) | Chorismate => H2O + 3-[(1-Carboxyvinyl)oxy]benzoate | EC 4.2.1.151
2. rxn40411 | S-adenosyl-L-methionine:3-[(1-carboxyvinyl)-oxy]benzoate adenosyltransferase (bicarbonate-hydrolysing, 6-amino-6-deoxyfutalosine-forming) | H2O + S-Adenosyl-L-methionine + 3-[(1-Carboxyvinyl)oxy]benzoate => L-Methionine + H+ + H2CO3 + 6-amino-6-deoxyfutalosine | EC 2.5.1.120
3. rxn22791 | 6-amino-6-deoxyfutalosine hydrolase | H2O + 6-amino-6-deoxyfutalosine <=> Adenine + Dehypoxanthine futalosine | EC 3.2.2.-, 3.2.2.30; dG'0 -4.2 +/- 1.6 kcal/mol (dGPredictor)
4. rxn15754 | R08588 | Dehypoxanthine futalosine => 2 H+ + Cyclic de-hypoxanthine futalosine | EC 1.21.-.-
5. rxn20984 | RXN-10622.c | Cyclic de-hypoxanthine futalosine <=> 1,4-Dihydroxy-6-naphthoate + UNKNOWN
6. rxn22790 | RXN-12345.c | Adenosine + Chorismate + UNKNOWN <=> 6-amino-6-deoxyfutalosine
7. rxn39912 | dehypoxanthine futalosine:S-adenosyl-L-methionine oxidoreductase (cyclizing) | S-Adenosyl-L-methionine + Dehypoxanthine futalosine => L-Methionine + H+ + 5'-Deoxyadenosine + Cyclic de-hypoxanthine futalosine | EC 1.21.98.1, 1.21.99.2

Classes: 1,4-dihydroxy-6-naphthoate biosynthesis; Demethylmenaquinol-6 Biosynthesis; Demethylmenaquinol Biosynthesis; Menaquinol Biosynthesis; Quinol and Quinone Biosynthesis; Cofactor, Prosthetic Group, Electron Carrier, and Vitamin Biosynthesis

Contained in: superpathway of demethylmenaquinol-6 biosynthesis II; superpathway of menaquinol-8 biosynthesis III